Regulator: TAS1R1-TAS1R3 type 1 taste receptor complex
Type: complex
Organism: Homo sapiens
Identifier: SIGNOR-C721
Members: TAS1R3, TAS1R1

Targets:
TAS1R1-TAS1R3 type 1 taste receptor complex (complex) up-regulates the activity of GNAS by binding. PMID 40339580
TAS1R1-TAS1R3 type 1 taste receptor complex (complex) up-regulates the activity of glucose (chemical) by binding. PMID 40339580
TAS1R1-TAS1R3 type 1 taste receptor complex (complex) up-regulates the activity of lactose (small molecule) by binding. PMID 40339581
TAS1R1-TAS1R3 type 1 taste receptor complex (complex) up-regulates the activity of sucrose (small molecule) by binding. PMID 40339580